Transcription factor: TFAP2D (transcription factor AP-2 delta)
Species: Homo sapiens
Database: OmniPath curated transcription factor targets

Targets, with the resources that list them (1):
- ST8SIA2 (ST8 alpha-N-acetyl-neuraminide alpha-2,8-sialyltransferase 2): CollecTRI, ExTRI, SIGNOR; PMID 24462686
